Kinetic measurements of one enzymatic reaction
Methanosarcina barkeri: Carbon-nitrogen lyases (EC 4.3), faeA (Q46AU8). Source: Formaldehyde activating enzyme (Fae) and hexulose-6-phosphate synthase (Hps) in Methanosarcina barkeri: a possible function in ribose-5-phosphate biosynthesis (PMID 16075199).
  - forward direction; recombinant; pH 8, 30 °C; concentration(Formaldehyde) 0 to 0.0016 M, concentration(5,6,7,8-Tetrahydromethanopterin) 0 to 5e-05 M, Km(Formaldehyde) 0.0001 M, Km(5,6,7,8-Tetrahydromethanopterin) 30, Vmax 0.0002167 mol s^-1 g^-1

Reaction: Formaldehyde + 5,6,7,8-Tetrahydromethanopterin <-> Hydrogen + 5,10-Methylenetetrahydromethanopterin (SABIO-RK)
MetaNetX Reaction: MNXR131704